LYPLA1 (Homo sapiens): relations recorded in Comparative Toxicogenomics Database
Gene-to-gene relations here were derived automatically, often by joining two papers through a shared chemical. They need not mean that one gene acts on the other.

LYPLA1 has its expression controlled by TP53 [PMID 15016801].
LYPLA1 is affected by 2,2',4,4'-Tetrabromodiphenyl ether [PMID 31675489]; 2,3,7,8-tetrachlorodibenzodioxine [PMID 21570461, 22574217, 34747641]; 2,4,6-tribromophenol [PMID 31675489]; 2,4-dibromophenyl 2,4,6-tribromophenyl ether [PMID 31675489]; 5-fluorouracil; Arsenic [PMID 25304211]; Arsenic Trioxide [PMID 19364129]; Bisphenol B [PMID 34186270]; Lactic Acid [PMID 30851411]; N(alpha)-methyl-L-tryptophan [PMID 31054353]; Selenium [PMID 19244175]; acrolein [PMID 32699268]; alpha-pinene [PMID 32699268]; aristolochic acid A [PMID 33212167]; benzo[a]pyrene [PMID 27901495]; benzo[a]pyrene diol epoxide I [PMID 20018196]; bisphenol A [PMID 26063408, 29275510, 34186270, 37567409]; bisphenol F [PMID 34186270]; copper(II) sulfate [PMID 19549813]; doxorubicin [PMID 29803840]; ivermectin [PMID 32959892]; ozone [PMID 32699268]; paracetamol [PMID 25704631]; perfluorooctanoic acid [PMID 26879310]; rotenone [PMID 33512557].
LYPLA1 is affected by sodium dodecyl sulfate [PMID 21469165]; valproic acid [PMID 23179753]; volatile organic compound [PMID 32699268].